SEC11A (SEC11 homolog A (S. cerevisiae))
Signalling relations curated in SPIKE. Organism: Homo sapiens.

- Interacts with: ARF6 (Y2H) [PMID 17145710]; EIF1B (Y2H) [PMID 17145710]; SLC35F6 (Y2H) [PMID 16169070]; TRAF6 (Y2H) [PMID 17145710, 17353931]; HLA-B (Y2H) [PMID 17145710, 17353931]; TNFRSF14 (Y2H) [PMID 17145710, 17353931]